Reaction: O2 + 2 L-Ascorbate <-> 2 H2O + 2 Dehydroascorbate (SABIO-RK)

Acremonium sp.: L-ascorbate oxidase (EC 1.10.3.3). Source: A novel laccase with urate oxidation activity from Lysobacter sp. T-15 (PMID 20675295).
  - L-Ascorbate + O2 => H2O + Dehydroascorbate; cofactor Cu2+; rate law Michaelis-Menten; pH 5.4, 30 °C; concentration(L-Ascorbate) 5e-05 to 0.001 M, Km(L-Ascorbate) 0.0003 M, Vmax/Km(L-Ascorbate) 100 l g^-1 s^-1, Vmax 0.03 mol s^-1 g^-1